HSF4
Type: protein
Organism: Homo sapiens
Identifier: Q9ULV5
Protein name: Heat shock factor protein 4

Curated causal relations that act on it:
- MAP2K6 (Dual specificity mitogen-activated protein kinase kinase 6) up-regulates the activity of HSF4 by phosphorylation at Thr471 (LGLPGALtIYSTPES).
  Evidence (PMID 24361130): Regulation of Hsf4b nuclear translocation and transcription activity by phosphorylation at threonine 472  At the upstream, MEK6 was found to interact with Hsf4b and enhance Hsf4b's nuclear translocation and transcription activity, probably by phosphorylation at sites such as T472. Taken together, our results suggest that phosphotylation of Hsf4b at T472 by protein kinases such as MEI